Curated chemical-gene interactions, Comparative Toxicogenomics Database
Organism: Rattus norvegicus

The compound results in decreased expression of mRNA:
- Nppa, Nppb (PMID 12693380)

The compound results in decreased expression of protein:
- Nppa (PMID 12693380)

Interactions in context:
- the compound affects the reaction [Cocaine affects the expression of ADRB1 protein] (PMID 18596687)
- the compound inhibits the reaction [Cocaine affects the expression of ADRB1 protein] (PMID 17513029)
- the compound affects the reaction [Cocaine affects the phosphorylation of CREB1 protein] (PMID 18596687)
- the compound affects the reaction [Cocaine affects the expression of CRH mRNA] (PMID 18596687)

Effects on cell and tissue processes:
- the compound inhibits the reaction [Lipopolysaccharides results in increased cell death], in Retina, Cells, Cultured (PMID 12967722)
- the compound results in decreased regulation of blood pressure, in Cardiovascular System (PMID 1977670)
- the compound results in decreased regulation of heart rate, in Cardiovascular System (PMID 12693380)

Compound: Betaxolol (MeSH D015784)
